Organisms with evidence: Arabidopsis thaliana, Chlorobaculum tepidum, Synechocystis sp. PCC 6803, Chlorobaculum tepidum TLS, Rhodobacter capsulatus, Chlorobium phaeovibrioides DSM 265, Chlorobium phaeobacteroides BS1, Chlorobaculum limnaeum
Source: MetaCyc
The source copy stores no step order; order and directions below are inferred from shared metabolites.

Reaction steps:
1. 3,8-divinyl chlorophyllide a + NADPH + H+ => chlorophyllide a + NADP+ (EC 1.3.1.75)
   enzyme: 3,8-divinyl-chlorophyllide 8-vinyl reductase [Arabidopsis thaliana], encoded by DVR (At5g18660)
   enzyme: 3,8-divinyl chlorophyllide a 8-vinyl-reductase (NADPH) [Chlorobaculum tepidum], encoded by bciA (Q8KDI7); cofactors: Mg2+
2. 3,8-divinyl chlorophyllide a + 2 reduced ferredoxin [iron-sulfur] cluster + 2 H+ => chlorophyllide a + 2 oxidized ferredoxin [iron-sulfur] cluster (EC 1.3.7.13)
   enzyme: divinyl chlorophyllide a 8-vinyl-reductase (ferredoxin) [Synechocystis sp. PCC 6803], encoded by bciB (P74473); cofactors: FAD, a [4Fe-4S] iron-sulfur cluster
   enzyme: 3,8-divinyl chlorophyllide a 8-vinyl-reductase (ferredoxin) [Chlorobium tepidum], encoded by bchZ (Q8KAN1) + bchY (Q8KBG1) + bchX (Q8KCJ6); cofactors: a [4Fe-4S] iron-sulfur cluster
   enzyme: 3,8-divinyl chlorophyllide a 8-vinyl-reductase (ferredoxin) [Rhodobacter capsulatus], encoded by bchX (RCAP_rcc00687) + bchY (RCAP_rcc00688) + bchZ (RCAP_rcc00689); cofactors: a [4Fe-4S] iron-sulfur cluster
3. chlorophyllide a + H2O => 8-ethyl-12-methyl-3-vinylbacteriochlorophyllide d + methanol + CO2 (EC 3.1.1.100)
   enzyme: chlorophyllide a hydrolase [Chlorobium phaeovibrioides DSM 265], encoded by bciC (A4SEG2)
   enzyme: chlorophyllide a hydrolase [Chlorobium phaeobacteroides BS1], encoded by bciC (B3EJA0)
   enzyme: chlorophyllide a hydrolase [Chlorobium tepidum], encoded by bciC (Q8KDH3)
   follows step 1
4. S-adenosyl-L-methionine + 8-ethyl-12-methyl-3-vinylbacteriochlorophyllide d => S-adenosyl-L-homocysteine + 8,12-diethyl-3-vinylbacteriochlorophyllide d + H+ (EC 2.1.1.331)
   enzyme: 8-ethyl-12-methyl-3-vinylbacteriochlorophyllide d C-12^1-methyltransferase [Chlorobium tepidum], encoded by bchR (CT1320); cofactors: a [4Fe-4S] iron-sulfur cluster
   enzyme: 8-ethyl-12-methyl-3-vinylbacteriochlorophyllide d C-12^1-methyltransferase [Chlorobium phaeovibrioides DSM 265], encoded by bchR (A4SF06)
   enzyme: 8-ethyl-12-methyl-3-vinylbacteriochlorophyllide d C-12^1-methyltransferase [Chlorobium phaeobacteroides BS1], encoded by bchR (B3EQ32)
5. S-adenosyl-L-methionine + 8,12-diethyl-3-vinylbacteriochlorophyllide d => S-adenosyl-L-homocysteine + 12-ethyl-8-propyl-3-vinylbacteriochlorophyllide d + H+ (EC 2.1.1.332)
   enzyme: 8,12-diethyl-3-vinylbacteriochlorophyllide d C-8^2-methyltransferase [Chlorobium phaeobacteroides BS1], encoded by bchQ (B3EL09)
   enzyme: 8,12-diethyl-3-vinylbacteriochlorophyllide d C-8^2-methyltransferase [Chlorobium tepidum], encoded by bchQ (CT1777); cofactors: a [4Fe-4S] iron-sulfur cluster
   enzyme: 8,12-diethyl-3-vinylbacteriochlorophyllide d C-8^2-methyltransferase [Chlorobium phaeovibrioides DSM 265], encoded by bchQ (A4SD32)
6. S-adenosyl-L-methionine + 12-ethyl-8-propyl-3-vinylbacteriochlorophyllide d => S-adenosyl-L-homocysteine + 12-ethyl-8-isobutyl-3-vinylbacteriochlorophyllide d + H+ (EC 2.1.1.332)
   enzyme: 12-ethyl-8-propyl-3-vinylbacteriochlorophyllide d C-8^2-methyltransferase [Chlorobium tepidum], encoded by bchQ (CT1777); cofactors: a [4Fe-4S] iron-sulfur cluster
   enzyme: 12-ethyl-8-propyl-3-vinylbacteriochlorophyllide d C-8^2-methyltransferase [Chlorobium phaeovibrioides DSM 265], encoded by bchQ (A4SD32)
   enzyme: 12-ethyl-8-propyl-3-vinylbacteriochlorophyllide d C-8^2-methyltransferase [Chlorobium phaeobacteroides BS1], encoded by bchQ (B3EL09)
7. 12-ethyl-8-isobutyl-3-vinylbacteriochlorophyllide d + H2O => 12-ethyl-8-isobutylbacteriochlorophyllide d (EC 4.2.1.169)
   enzyme: 12-ethyl-8-isobutyl-3-vinyl-bacteriochlorophyllide d  31-hydratase [Chlorobaculum limnaeum], encoded by bchV (N0DLZ6)
   enzyme: 12-ethyl-8-isobutyl-3-vinylbacteriochlorophyllide d  31-hydratase [Chlorobium phaeovibrioides DSM 265], encoded by bchV (A4SD33)
   enzyme: 12-ethyl-8-isobutyl-3-vinyl-bacteriochlorophyllide d  31-hydratase [Chlorobium tepidum], encoded by bchV (CT1776)
8. S-adenosyl-L-methionine + 12-ethyl-8-isobutylbacteriochlorophyllide d => S-adenosyl-L-homocysteine + 12-ethyl-8-isobutylbacteriochlorophyllide c + H+ (EC 2.1.1.333)
   enzyme: 12-ethyl-8-isobutyl-bacteriochlorophyllide d C20 methyltransferase [Chlorobium tepidum], encoded by bchU (CT0028)
   enzyme: 12-ethyl-3-(1-hydroxyethyl)-8-isobutylbacteriochlorophyllide d C-20 methyltransferase [Chlorobaculum limnaeum], encoded by bchU (J7HKM8)
9. 12-ethyl-8-isobutylbacteriochlorophyllide c + (2E,6E)-farnesyl diphosphate + H+ => 12-ethyl-8-isobutylbacteriochlorophyll c + diphosphate (EC 2.5.1.bl)
   enzyme: 12-ethyl-8-isobutyl-bacteriochlorophyll c synthase [Chlorobium tepidum], encoded by bchK (Q8KB06)
10. 12-ethyl-8-propyl-3-vinylbacteriochlorophyllide d + H2O => 12-ethyl-8-propylbacteriochlorophyllide d (EC 4.2.1.169)
   enzyme: 12-ethyl-8-propyl-3-vinylbacteriochlorophyllide d  31-hydratase [Chlorobium phaeovibrioides DSM 265], encoded by bchV (A4SD33)
   enzyme: 12-ethyl-3-vinyl-8-propyl-bacteriochlorophyllide d 3^1-hydratase [Chlorobium tepidum], encoded by bchV (CT1776)
   enzyme: 12-ethyl-8-propyl-3-vinyl-bacteriochlorophyllide d  31-hydratase [Chlorobaculum limnaeum], encoded by bchV (N0DLZ6)
   follows step 5
11. S-adenosyl-L-methionine + 12-ethyl-8-propylbacteriochlorophyllide d => S-adenosyl-L-homocysteine + 12-ethyl-8-propylbacteriochlorophyllide c + H+ (EC 2.1.1.333)
   enzyme: 12-ethyl-8-propyl-bacteriochlorophyllide d C20 methyltransferase [Chlorobium tepidum], encoded by bchU (CT0028)
   enzyme: 12-ethyl-3-(1-hydroxyethyl)-8-propylbacteriochlorophyllide d C-20 methyltransferase [Chlorobaculum limnaeum], encoded by bchU (J7HKM8)
12. 12-ethyl-8-propylbacteriochlorophyllide c + (2E,6E)-farnesyl diphosphate + H+ => 12-ethyl-8-propylbacteriochlorophyll c + diphosphate (EC 2.5.1.bl)
   enzyme: 12-ethyl-8-propyl-bacteriochlorophyll c synthase [Chlorobium tepidum], encoded by bchK (Q8KB06)
13. 8,12-diethyl-3-vinylbacteriochlorophyllide d + H2O => (31R)-8,12-diethylbacteriochlorophyllide d (EC 4.2.1.169)
   enzyme: 8,12-diethyl-3-vinyl-bacteriochlorophyllide d  31-hydratase [Chlorobaculum limnaeum], encoded by bchV (N0DLZ6)
   enzyme: 8,12-diethyl-3-vinylbacteriochlorophyllide d  31-hydratase [Chlorobium phaeovibrioides DSM 265], encoded by bchV (A4SD33)
   enzyme: 8,12-diethyl-3-vinyl-bacteriochlorophyllide d 3^1-hydratase [Chlorobium tepidum], encoded by bchV (CT1776)
   follows step 4
14. S-adenosyl-L-methionine + (31R)-8,12-diethylbacteriochlorophyllide d => S-adenosyl-L-homocysteine + (31R)-8,12-diethylbacteriochlorophyllide c + H+ (EC 2.1.1.333)
   enzyme: 8,12-diethyl-3-(1R-hydroxyethyl)bacteriochlorophyllide d C-20 methyltransferase [Chlorobaculum limnaeum], encoded by bchU (J7HKM8)
   enzyme: (31R)-8,12-diethyl-bacteriochlorophyllide d C20 methyltransferase [Chlorobium tepidum], encoded by bchU (CT0028)
15. (31R)-8,12-diethylbacteriochlorophyllide c + (2E,6E)-farnesyl diphosphate + H+ => (31R)-8,12-diethylbacteriochlorophyll c + diphosphate (EC 2.5.1.bl)
   enzyme: (31R)-8,12-diethyl-bacteriochlorophyll c synthase [Chlorobium tepidum], encoded by bchK (Q8KB06)
16. 8-ethyl-12-methyl-3-vinylbacteriochlorophyllide d + H2O => (31R)-8-ethyl-12-methylbacteriochlorophyllide d (EC 4.2.1.169)
   enzyme: 8-ethyl-12-methyl-3-vinyl-bacteriochlorophyllide d  31-hydratase [Chlorobaculum limnaeum], encoded by bchV (N0DLZ6)
   enzyme: 8-ethyl-12-methyl-3-vinyl-bacteriochlorophyllide d 3^1-hydratase [Chlorobium tepidum], encoded by bchV (CT1776)
   enzyme: 8-ethyl-12-methyl-3-vinylbacteriochlorophyllide d  31-hydratase [Chlorobium phaeovibrioides DSM 265], encoded by bchV (A4SD33)
   follows step 3
17. S-adenosyl-L-methionine + (31R)-8-ethyl-12-methylbacteriochlorophyllide d => S-adenosyl-L-homocysteine + (31R)-8-ethyl-12-methylbacteriochlorophyllide c + H+ (EC 2.1.1.333)
   enzyme: 8-ethyl-3-(1R-hydroxyethyl)-12-methylbacteriochlorophyllide d C-20 methyltransferase [Chlorobaculum limnaeum], encoded by bchU (J7HKM8)
   enzyme: (31R)-8-ethyl-12-methyl-bacteriochlorophyllide d C20 methyltransferase [Chlorobium tepidum], encoded by bchU (CT0028)
18. (31R)-8-ethyl-12-methylbacteriochlorophyllide c + (2E,6E)-farnesyl diphosphate + H+ => (31R)-8-ethyl-12-methylbacteriochlorophyll c + diphosphate (EC 2.5.1.bl)
   enzyme: (31R)-8-ethyl-12-methyl-bacteriochlorophyll c synthase [Chlorobium tepidum], encoded by bchK (Q8KB06)

Genes (12): DVR, bciA, bciB, bchZ, bchY, bchX, bciC, bchR, bchQ, bchV, bchU, bchK

This is the pathway bacteriochlorophyll c biosynthesis

Identifier: PWY-7759
Pathway class: Chlorophyll Biosynthesis
Expected taxonomic range: Chlorobiaceae
Key reactions: 12-ethyl-8-propyl-bacteriochlorophyllide d C20 methyltransferase
